MNXR181397: alcohol dehydrogenase [NAD(P)+]

Reaction: NADP(+) + (+)-isomenthol = decanal + NADPH
Not balanced or not checked.
EC numbers: 1.1.1.71 (alcohol dehydrogenase [NAD(P)(+)])

The same reaction in each source database:
- ModelSEED rxn36063 (alcohol dehydrogenase [NAD(P)+]; ALCOHOL-DEHYDROGENASE-NADP+-RXN.c.metaexp.CPD-4944_CPD-8490_NADP_NADPH; alcohol dehydrogenase [NAD(P)]; alcohol:NAD(P)+ oxidoreductase; aldehyde reductase (NADPH/NADH); retinal reductase): NADP + H+ + (+)-isomenthol = NADPH + Decanal
